Pathway: lipoprotein biosynthesis (signal peptide cleavage)
Organism: Brucella melitensis biotype 1 (strain ATCC 23456 / CCUG 17765 / NCTC 10094 / 16M)

Class: Protein modification

Member: Lipoprotein signal peptidase, gene lspA (BMEI1799), UniProt Q8YES8, EC 3.4.23.36
  Release of signal peptides from bacterial membrane prolipoproteins. Hydrolyzes -Xaa-Yaa-Zaa-|-(S,diacylglyceryl)Cys-, in which Xaa is hydrophobic (preferably Leu), and Yaa (Ala or Ser) and Zaa (Gly or Ala) have small, neutral side chains.
  Location: Cell inner membrane; Multi-pass membrane protein
  Function: This protein specifically catalyzes the removal of signal peptides from prolipoproteins.
  Evidence for the pathway: by sequence model
